Automatic matches of the figure's words to Homo sapiens gene names (unchecked): TLR3, HP, IRF3

Caption: Scheme for poly(I:C)-induced apoptotic signaling pathway in high TLR3-expressing NB cells (left panel), but not low TLR3-expressing NB cells (right panel).
Paper: Differential toll-like receptor 3 (TLR3) expression and apoptotic response to TLR3 agonist in human neuroblastoma cells. Jiin-Haur Chuang, et al. J Biomed Sci. 2011;18(1):65-65. PMC3184062, F9
Pathway figure: Scheme for poly(I:C)-induced apoptotic signaling pathway in high TLR3-expressing NB cells (left panel), but not low TLR3-expressing NB cells (right panel)
